Abbreviated fatty acid synthesis pathway
Untargeted polar metabolomics of transformed MDA-MB-231 breast cancer cells expressing varying levels of human arylamine N-acetyltransferase 1. Samantha M Carlisle, et al. Metabolomics. 2016 Jul;12(7):111. PMC5115175, F11

Abbreviated fatty acid synthesis pathway. This pathway shows the utilization of Acetyl-CoA in the fatty acid synthesis pathway. Palmitoleic acid is synthesized from palmitate by the enzyme fatty acyl-CoA desaturase. Palmitate can also be elongated to form stearate which can then be further elongated to form longer saturated fatty acids. The numbers in parentheses next to the names of the fatty acids are lipid numbers which have the form C:D, where C is the number of carbon atoms and D is the number of double bonds in the fatty acid
